Pathway figure: Wnt signaling pathway
Paper: Cerebellum: Development and Medulloblastoma. Martine F. Roussel, et al. Curr Top Dev Biol. ;94:235-282. PMC3213765, Figure 8.17
Text mining of the figure suggests these Homo sapiens genes: AXIN2, AXIN1, APC, CTNNB1, CCND1

Caption: The Wnt signaling pathway. (A) In the absence of ligand, the transmembrane frizzled receptor is inactive and β-Catenin is in complex with APC, axin 1 and 2, caseine kinase 1 (CK1), and GSK-3beta. This enables GSK-3beta to phosphorylate β-Catenin that is then ubiquitinaed by the E3 ligase β-Trcp and degraded by the proteasome. (B) Upon binding of Wnt ligands, lrp5/6 and Frizzell are activated, disheveled is phosphorylated and blocks GSK-3β kinase activity. β-Catenin is no longer in a complex with APC, Axin, and CK1 and β-Catenin is translocated to the nucleus where it transcribed cyclin D1 and C-Myc. SFRPs prevent Wnt from binding to Frizzell and inhibit Wnt signaling. (C) In medulloblastomas, the Wnt pathway is constitutively activated leading to the accumulation of β-Catenin levels and increase transcription.
